iturelix
organism not stated, Comparative Toxicogenomics Database, MeSH C057022

Iturelix results in decreased activity of protein:
- GNRH1 (PMID 20880984)

Interactions in context:
- iturelix binds to and results in decreased activity of GNRHR protein (PMID 19093727)
